Organism: Brucella abortus biovar 1 (strain 9-941)

Member: Elongation factor P, gene efp (BruAb1_1695), UniProt P0C103
  Location: Cytoplasm
  Function: Involved in peptide bond synthesis. Stimulates efficient translation and peptide-bond synthesis on native or reconstituted 70S ribosomes in vitro. Probably functions indirectly by altering the affinity of the ribosome for aminoacyl-tRNA, thus increasing their reactivity as acceptors for peptidyl transferase.
  Evidence for the pathway: by sequence model

Pathway: polypeptide chain elongation (protein biosynthesis) in Brucella abortus biovar 1 (strain 9-941).
